Neostigmine
Gallus gallus, Comparative Toxicogenomics Database, MeSH D009388

Neostigmine results in decreased activity of protein:
- ACHE (PMID 29174112)
